Organism: Brucella melitensis biotype 1 (strain ATCC 23456 / CCUG 17765 / NCTC 10094 / 16M)

Member: Acyl carrier protein AcpP, gene acpP (BMEI1475), UniProt P63437
  Location: Cytoplasm
  Function: Carrier of the growing fatty acid chain in fatty acid biosynthesis.
  Evidence for the pathway: by sequence model
Member: 3-hydroxydecanoyl-[acyl-carrier-protein] dehydratase, gene fabA (BMEI1956), UniProt P64103, EC 4.2.1.59, 5.3.3.14
  a (3R)-hydroxyacyl-[ACP] = a (2E)-enoyl-[ACP] + H2O [RHEA:13097]
  (3R)-hydroxydecanoyl-[ACP] = (2E)-decenoyl-[ACP] + H2O [RHEA:41860]
  (2E)-decenoyl-[ACP] = (3Z)-decenoyl-[ACP] [RHEA:23568]
  Location: Cytoplasm
  Evidence for the pathway: by sequence model
Member: Beta-ketoacyl-[acyl-carrier-protein] synthase III, gene fabH (BMEI1180), UniProt Q8YGH9, EC 2.3.1.180
  malonyl-[ACP] + acetyl-CoA + H(+) = 3-oxobutanoyl-[ACP] + CO2 + CoA [RHEA:12080]
  Location: Cytoplasm
  Function: Catalyzes the condensation reaction of fatty acid synthesis by the addition to an acyl acceptor of two carbons from malonyl-ACP. Catalyzes the first condensation reaction which initiates fatty acid synthesis and may therefore play a role in governing the total rate of fatty acid production. Possesses both acetoacetyl-ACP synthase and acetyl transacylase activities. Its substrate specificity determines the biosynthesis of branched-chain and/or straight-chain of fatty acids.
  Evidence for the pathway: by sequence model

Pathway: fatty acid biosynthesis (lipid metabolism) in Brucella melitensis biotype 1 (strain ATCC 23456 / CCUG 17765 / NCTC 10094 / 16M).
